A compound

[Properties]
* Formula: C27H30O15
* Exact mass: 594.1585
* Mol weight: 594.52

[Reactions]
* Afzelin + UDP-glucose <=> this compound + UDP (R12047, EC 2.4.1.-)

[Pathways]
* Flavone and flavonol biosynthesis (map00944)

[Classification]
* Lipids > PK  Polyketides > PK12 Flavonoids > PK1211 Flavones and Flavonols

Name of this compound: Kaempferol 3-O-rhamnoside-7-O-glucoside
KEGG compound C21854

[Cross-references]
* LIPIDMAPS: LMPK12111864
